Novobiocin biosynthesis (pathway)

ModelSEED model template for human. Each reaction is followed by the functional roles that bring it into a model.

DMAPP + p-hydroxyphenylpyruvate <=> PPi + 3-Dimethylallyl-4-hydroxyphenylpyruvate (rxn04578; conditional)
  requires: 4-hydroxyphenylpyruvate 3-dimethylallyltransferase (EC 2.5.1.111)
O2 + 3-Dimethylallyl-4-hydroxyphenylpyruvate <=> CO2 + 3-Dimethylallyl-4-hydroxymandelic acid (rxn04579; gapfilling)
O2 + 3-Dimethylallyl-4-hydroxymandelic acid <=> H2O + CO2 + 3-Dimethylallyl-4-hydroxybenzoate (rxn04580; gapfilling)
Novobiocic acid + dTDP-5-dimethyl-L-lyxose <=> H+ + dTDP + Desmethyldescarbamoylnovobiocin (rxn04586; conditional)
S-Adenosyl-L-methionine + Desmethyldescarbamoylnovobiocin <=> S-Adenosyl-homocysteine + H+ + Descarbamoylnovobiocin (rxn04587; conditional)
  requires: demethyldecarbamoylnovobiocin O-methyltransferase (EC 2.1.1.285)
Carbamoylphosphate + Descarbamoylnovobiocin <=> Phosphate + Novobiocin (rxn04588; conditional)
Chlorobiocic acid + dTDP-5-dimethyl-L-lyxose <=> H+ + dTDP + Novclobiocin 105 (rxn04589; gapfilling)
S-Adenosyl-L-methionine + Novclobiocin 105 <=> S-Adenosyl-homocysteine + H+ + Novclobiocin 104 (rxn04590; gapfilling)
ATP + 3-Amino-4,7-dihydroxy-8-methylcoumarin + 3-Methylpyrrole-2,4-dicarboxylic acid <=> PPi + AMP + Coumeroic acid (rxn04592; gapfilling)
ATP + 3-Amino-4,7-dihydroxy-8-methylcoumarin + Coumeroic acid <=> PPi + AMP + Coumermic acid (rxn04593; gapfilling)
2 S-Adenosyl-L-methionine + Coumermic acid + 2 dTDP-5-dimethyl-L-lyxose <=> 2 S-Adenosyl-homocysteine + 4 H+ + 2 dTDP + Coumermycin D (rxn04584; gapfilling)
FAD + L-Prolyl-[pcp] <=> H+ + FADH2 + 2-Pyrroline-2-carboxyl-[pcp] (rxn07151; gapfilling)